Organisms with evidence: Corynebacterium glutamicum ATCC 13032, Bacillus subtilis, Escherichia coli str. K-12 substr. MG1655, Methanocaldococcus jannaschii, Arabidopsis thaliana, Halomonas elongata DSM 2581, Vibrio cholerae, Corynebacterium glutamicum, Bacillus licheniformis, Glycine max, Mycobacterium tuberculosis H37Rv, Haemophilus influenzae
Source: MetaCyc

Reactions in order:
1. L-aspartate + ATP => L-aspartyl-4-phosphate + ADP (EC 2.7.2.4)
   enzyme: aspartokinase [Corynebacterium glutamicum], encoded by lysCβ (Cgl0251)
   enzyme: aspartate kinase I [Bacillus subtilis], encoded by dapG (BSU16760); inhibited by meso-diaminopimelate; located in cytosol
   enzyme: aspartate kinase [Escherichia coli], encoded by thrA (b0002); activated by L-homoserine; inhibited by L-threonine (competitive), L-lysine
   enzyme: aspartate kinase [Methanocaldococcus jannaschii], encoded by MJ0571; cofactors: Mg2+; inhibited by L-threonine (competitive)
   enzyme: aspartate kinase [Escherichia coli], encoded by lysC (b4024); inhibited by L-lysine (allosteric), S-(2-aminoethyl)-L-cysteine, L-leucine; located in cytosol
   enzyme: aspartate kinase [Escherichia coli], encoded by metL (b3940); located in cytosol
   enzyme: aspartate kinase [Arabidopsis thaliana], encoded by AK3 (At3g02020)
   enzyme: aspartate kinase II [Bacillus subtilis], encoded by lysCβ (BSU28470); activated by ammonium, K+; inhibited by L-lysine (noncompetitive)
   enzyme: aspartokinase [Halomonas elongata DSM 2581], encoded by lysC (E1V8H0)
   enzyme: aspartate kinase III [Bacillus subtilis], encoded by yclM (BSU03790); activated by L-threonine (allosteric); inhibited by L-lysine (noncompetitive)
2. L-aspartyl-4-phosphate + NADPH + H+ <=> L-aspartate 4-semialdehyde + phosphate + NADP+ (EC 1.2.1.11)
   enzyme: aspartate-semialdehyde dehydrogenase [Methanocaldococcus jannaschii], encoded by asd (MJ0205)
   enzyme: aspartate semialdehyde dehydrogenase [Arabidopsis thaliana], encoded by AT1G14810 (Q8VYI4)
   enzyme: aspartate-β-semialdehyde dehydrogenase [Vibrio cholerae], encoded by asd (VC_2036)
   enzyme: aspartate-semialdehyde dehydrogenase [Halomonas elongata DSM 2581], encoded by asd (E1VB58); inhibited by formaldehyde
   enzyme: aspartate-semialdehyde dehydrogenase [Escherichia coli], encoded by asd (b3433); inhibited by glutathione, boric acid, 5,5'-dithio-bis-2-nitrobenzoate, ammonium, Na+, L-2-amino-4-oxo-5-chloropentanoate (competitive), K+, iodoacetate (noncompetitive), p-hydroxymercuribenzoate (noncompetitive), tris, N-ethylmaleimide (noncompetitive), L-cystine; located in cytosol
   enzyme: aspartate semialdehyde dehydrogenase [Bacillus subtilis], encoded by asd (BSU16750)
3. pyruvate + L-aspartate 4-semialdehyde => (2S,4S)-4-hydroxy-2,3,4,5-tetrahydrodipicolinate + H2O + H+ (EC 4.3.3.7)
   enzyme: 4-hydroxy-tetrahydrodipicolinate synthase [Corynebacterium glutamicum], encoded by dapA (Cgl1971)
   enzyme: 4-hydroxy-tetrahydrodipicolinate synthase [Bacillus licheniformis], encoded by dapA (Q65JG7)
   enzyme: dihydrodipicolinate synthase [Bacillus subtilis], encoded by dapA (BSU16770); located in cytosol
   enzyme: 4-hydroxy-tetrahydrodipicolinate synthase [Escherichia coli], encoded by dapA (b2478); inhibited by 3-bromopyruvate (competitive), succinate semialdehyde (competitive), 2-oxopimelate (irreversible), dipicolinate (competitive), L-lysine (mixed), hydroxypyruvate, S-(2-aminoethyl)-L-cysteine; located in cytosol
   enzyme: 4-hydroxy-tetrahydrodipicolinate synthase, gene not recorded; inhibited by L-lysine (competitive)
   enzyme: 4-hydroxy-tetrahydrodipicolinate synthase [Glycine max], encoded by DapA; located in plastid
4. (2S,4S)-4-hydroxy-2,3,4,5-tetrahydrodipicolinate + NAD(P)H + H+ => (S)-2,3,4,5-tetrahydrodipicolinate + NAD(P)+ + H2O (EC 1.17.1.8)
   enzyme: 4-hydroxy-tetrahydrodipicolinate reductase [Corynebacterium glutamicum], encoded by dapB (Cgl1973)
   enzyme: 4-hydroxy-tetrahydrodipicolinate reductase, gene not recorded; inhibited by dipicolinate (competitive), NADP+
   enzyme: 4-hydroxy-tetrahydrodipicolinate reductase [Bacillus subtilis], encoded by dapB (BSU22490); cofactors: FMN; inhibited by Cu2+, Fe3+, Cd2+, dipicolinate (noncompetitive), o-phenanthroline
   enzyme: 4-hydroxy-tetrahydrodipicolinate reductase [Mycobacterium tuberculosis], encoded by dapB (Rv2773c)
   enzyme: 4-hydroxy-tetrahydrodipicolinate reductase [Escherichia coli], encoded by dapB (b0031); inhibited by NADP+ (competitive); located in cytosol
5. acetyl-CoA + (S)-2,3,4,5-tetrahydrodipicolinate + H2O => coenzyme A + L-2-acetamido-6-oxoheptanedioate (EC 2.3.1.89)
   enzyme: tetrahydrodipicolinate acetyltransferase, gene not recorded
   enzyme: tetrahydrodipicolinate acetyltransferase [Bacillus subtilis], encoded by ykuQ
6. L-2-acetamido-6-oxoheptanedioate + L-glutamate => N-acetyl-L,L-2,6-diaminopimelate + 2-oxoglutarate
   enzyme: acetyl-diaminopimelate aminotransferase, gene not recorded
   enzyme: acetyl-diaminopimelate aminotransferase [Bacillus subtilis], encoded by patA
7. H2O + N-acetyl-L,L-2,6-diaminopimelate => L,L-diaminopimelate + acetate (EC 3.5.1.47)
   enzyme: N-acetyl-diaminopimelate deacetylase, gene not recorded
   enzyme: N-acetyl-diaminopimelate deacetylase [Bacillus subtilis], encoded by ykuR
8. L,L-diaminopimelate <=> meso-diaminopimelate (EC 5.1.1.7)
   enzyme: diaminopimelate epimerase [Escherichia coli], encoded by dapF (b3809); inhibited by (2R,3R,6S)-3-fluoro-2,6-diaminopimelate (competitive), 2-(4-amino-4-carboxybutyl)aziridine-2-carboxylate (irreversible), (2R,3S,6S)-3-fluoro-2,6-diaminopimelate (competitive), (2S,3S,6S)-3-fluoro-2,6-diaminopimelate (competitive), N-hydroxy DAP (competitive), N-amino DAP, (2R,3S,6S)-2,6-diamino-3-hydroxy-diaminopimelate (competitive), 4-methylene diaminopimelate (noncompetitive), (2S,3R,6S)-2,6-diamino-3-hydroxydiaminopimelate (competitive), (2S,3R,6S)-3-fluoro-2,6-diaminopimelate (competitive), a lanthionine isomer (competitive), 3-chlorodiaminopimelate (competitive); located in cytosol
   enzyme: diaminopimelate epimerase, gene not recorded
   enzyme: diaminopimelate epimerase, gene not recorded; activated by 2,3-bis(sulfanyl)propan-1-ol
   enzyme: diaminopimelate epimerase [Haemophilus influenzae], encoded by dapF
   enzyme: diaminopimelate epimerase [Bacillus subtilis], encoded by dapF
9. meso-diaminopimelate + H+ => L-lysine + CO2 (EC 4.1.1.20)
   enzyme: diaminopimelate decarboxylase [Bacillus subtilis], encoded by lysA (BSU23380); cofactors: pyridoxal 5'-phosphate; inhibited by L-lysine (competitive)
   enzyme: diaminopimelate decarboxylase [Arabidopsis thaliana], encoded by AT3G14390 (At3g14390), AT5G11880 (At5g11880)
   enzyme: diaminopimelate decarboxylase [Escherichia coli], encoded by lysA (b2838); cofactors: pyridoxal 5'-phosphate; activated by 2,3-bis(sulfanyl)propan-1-ol; inhibited by 1,2-diaminopropanoate (competitive), penicillamine, L-lysine, L-glutamate (competitive), L-cystine (competitive), alpha-aminopimelate (competitive); located in cytosol

Genes (20): lysCβ, dapG, thrA, MJ0571, lysC, metL, AK3, yclM, asd, AT1G14810, dapA, DapA, dapB, ykuQ, patA, ykuR, dapF, lysA, AT3G14390, AT5G11880

The pathway described above is: L-lysine biosynthesis II

Identifier: PWY-2941
Pathway class: L-lysine Biosynthesis
Linked pathways: L-aspartate 4-semialdehyde -> L-homoserine biosynthesis
Expected taxonomic range: Bacillota
Key reactions: tetrahydrodipicolinate acetyltransferase
